Molybdopterin biosynthesis in Yersinia pestis (strain Pestoides F)

Class: Cofactor biosynthesis

Member: Cyclic pyranopterin monophosphate synthase, gene moaC (YPDSF_2537), UniProt A4TNP7, EC 4.6.1.17
  (8S)-3',8-cyclo-7,8-dihydroguanosine 5'-triphosphate = cyclic pyranopterin phosphate + diphosphate [RHEA:49580]
  Function: Catalyzes the conversion of (8S)-3',8-cyclo-7,8-dihydroguanosine 5'-triphosphate to cyclic pyranopterin monophosphate (cPMP).
  Evidence for the pathway: by sequence model
